glycerol degradation V

Organisms with evidence: Escherichia coli K-12 substr. MG1655
Source: MetaCyc

Identifier: GLYCEROLMETAB-PWY
Pathway class: Glycerol Degradation
Expected taxonomic range: Eukaryota; Bacteria
References: PMID 8265357, 6361270, 6183251

Summary:
Glycerol dissimilation in Escherichia coli K-12 is usually initiated by the ATP-dependent glycerol kinase (encoded by glpK), which phosphorylates glycerol to sn-glycerol 3-phosphate. However, upon inactivation of the kinase, it may be replaced by the gldA NAD+-linked L-1,2-propanediol dehydrogenase / glycerol dehydrogenase [PMID 6183251]. This enzyme is cryptic in the wild type, and is only activated by mutation. It exhibits broad substrate specificity (it has a lower Km value for (S)-propane-1,2-diol than for glycerol) and its true physiological role remains uncertain [PMID 8265357, 6361270].

Steps:
1. glycerol + NAD+ <=> H+ + dihydroxyacetone + NADH (EC 1.1.1.6; GLYCDEH-RXN)
   enzyme: glycerol dehydrogenase [Citrobacter freundii], encoded by dhaD (P45511); activated by Mn2+; inhibited by Zn2+
   enzyme: glycerol dehydrogenase, gene not recorded (protein glycerol dehydrogenase subunit); activated by ammonium; inhibited by N-ethylmaleimide, EDTA (competitive), 2-mercaptoethanol, iodoacetamide, dithioerythritol
   enzyme: glycerol dehydrogenase [Escherichia coli], encoded by gldA (b3945); activated by K+, ammonium, Rb+; inhibited by Cu2+, 8-hydroxyquinoline, o-phenanthroline, N-ethylmaleimide, Ca2+; located in cytosol
2. phosphoenolpyruvate + dihydroxyacetone => pyruvate + glycerone phosphate (EC 2.7.1.121; 2.7.1.121-RXN)
   enzyme: dihydroxyacetone kinase [Escherichia coli], encoded by dhaK (b1200) + dhaL (b1199) + dhaM (b1198); located in cytosol

Genes (5): dhaD, gldA, dhaK, dhaL, dhaM
